Model of toxicity caused by repeat-containing double-stranded RNA in Drosophila
Distinct roles for Toll and autophagy pathways in double-stranded RNA toxicity in a Drosophila model of expanded repeat neurodegenerative diseases. Saumya E. Samaraweera, et al. Hum Mol Genet. 2013 Jul 15;22(14):2811-2819. PMC3690966, F7

Model of toxicity caused by repeat-containing double-stranded RNA in Drosophila. Bidirectional transcription of expanded repeat disease genes produces repeat-containing rCAG.rCUG∼100 double-stranded RNA (dsRNA). These dsRNA are cleaved by Dicer to small (rCAG)7 (,,). In addition, an altered miRNA profile is observed. These small RNAs may activate the Toll pathway leading to an innate immune response. Increased toxicity in glial cells may cause glial cell death and eventual neurodegeneration. Results in this study indicate that pathogenesis is dependent on activation of the Toll pathway and toxicity in glial cells is sufficient to cause neurodegeneration. In addition, autophagy, an effector of the Toll pathway, plays a role in reducing pathogenesis by ‘mopping-up’ toxicity.
